Basement Membrane
Organism: Homo sapiens
Source: Matrisome, subsubclass

Members (26):
A2A352, A8MXH5, B4DZ39, COL15A1, COL18A1, COL4A1, COL4A2, COL4A3, COL4A4, COL4A5, COL4A6, COLQ, F5H3Q5, H0Y5A9, H0Y998, H0Y9H0, H0Y9R8, H0YJV3, H7BXM4, H7BXV5, H7BYA5, H7C457, HSPG2, NID1, NID2, S4R408